Data on one enzyme class from the literature (BRENDA) (part 2 of 5)
Reaction: Endohydrolysis of the N,N'-diacetylchitobiosyl unit in high-mannose glycopeptides and glycoproteins containing the -[Man(GlcNAc)2]Asn- structure. One N-acetyl-D-glucosamine residue remains attached to the protein; the rest of the oligosaccharide is released intact

Tarentino, A.L.; Maley, F. A comparison of the substrate specificities of endo-beta-N-acetylglucosaminidases from Streptomyces griseus and Diplococcus pneumoniae (1975), Biochem. Biophys. Res. Commun., 67, 455-462.
Organisms: Streptococcus pneumoniae, Streptomyces griseus
Substrates and products: glycopeptide + H2O -> ? (specificity) [Streptococcus pneumoniae, Streptomyces griseus]; glycopeptide + H2O -> ? (release of Asn-GlcNAc-Fuc-containing glycopeptides from exoglycosidase-treated acidic IgM glycopeptides, limited capacity to hydrolyze ovalbumin glycopeptides larger than Asn(GlcNAc)2(Man)5) [Streptomyces griseus]; glycopeptide + H2O -> ? (hydrolysis of Asn(GlcNAc)2(Man)5 and larger neutral oligosaccharides, no hydrolysis of exoglycosidase-treated acidic IgM glycopeptides) [Streptococcus pneumoniae]

Tarentino, A.L.; Maley, F. Purification and properties of an endo-beta-N-acetylglucosaminidase from hen oviduct (1976), J. Biol. Chem., 251, 6537-6543.
Organisms: Gallus gallus
Natural substrates and products: probably responsible for hydrolysis of both fucose-containing and fucose-depleted substrates
Substrates and products: Asn(GlcNAc)2(Man)3 + H2O -> ?; Asn(GlcNAc)2-(Man)5 + H2O -> AsnGlcNAc + Man5(GlcNAc); Asn(GlcNAc)2-(Man)6 + H2O -> AsnGlcNAc + (GlcNAc)1-(Man)6; dansyl-Asn-(GlcNAc)2(Man)6 + H2O -> dansyl-Asn-GlcNAc + (Man)6GlcNAc; glycopeptide + H2O -> ? (glycopeptide from immunoglobulin M, (aa)x-Asn(GlcNAC)2(Man)3(Fuc)1)
Source tissue: oviduct
Molecular weight: 56000 Da (gel filtration)
pH optimum: 5.5 (hydrolysis of dansyl-Asn(GlcNAc)2-(Man)6)
pH range: 5.5-9.5 (pH 5.5: maximal activity, pH 9.5: about 40% of maximal activity, hydrolysis of dansyl-Asn(GlcNAc)2(Man)6)
Thermal stability: 37 °C (24 h, 30% loss of activity)
Stability: stable to freezing at -70°C
Storage: 4°C, 6 months, 10-15% loss of activity

Chien, S.F.; Weinburg, R.; Li, S.C.; Li, Y.T. endo-beta-N-Acetylglucosaminidase from fig latex (1977), Biochem. Biophys. Res. Commun., 76, 317-323.
Organisms: Ficus carica
Substrates and products: (Man)3(GlcNAc)2-N-dansyl-Asn + H2O -> GlcNAc-N-dansyl-Asn + (Man)3-GlcNAc; (Man)3(GlcNAc)2Asn + H2O -> (Man)3GlcNAc + GlcNAc-Asn (di-N-acetylchitobiosyl linkage is hydrolyzed faster than the linkage in the glycopeptides (Man)5(GlcNAc)3Asn and (Man)6(GlcNAc)2Asn by enzyme form F-I. No activity with the enzyme form F-II); (Man)5(GlcNAc)2-N-dansyl-Asn + H2O -> GlcNAc-N-dansyl-Asn + (Man)5-GlcNAc; (Man)5(GlcNAc)2Asn + H2O -> (Man)5GlcNAc + GlcNAc-Asn (di-N-acetylchitobiosyl linkage is hydrolyzed faster than the linkage in the glycopeptides (Man)5(GlcNAc)3Asn and (Man)6(GlcNAc)2Asn by enzyme form F-I); (Man)6(GlcNAc)2Asn + H2O -> (Man)6GlcNAc + GlcNAc-Asn (di-N-acetylchitobiosyl linkage is hydrolyzed faster than the linkage in the glycopeptides (Man)5(GlcNAc)3Asn and (Man)6(GlcNAc)2Asn by enzyme form F-I)
Source tissue: latex
Purification: endo-beta-N-acetylglucosaminidase F-I and F-II; partial

Ogata-Arakawa, M.; Muramatsu, T.; Kobata, A. Partial purification and characterization of an engo-beta-N-acetylglucosaminidase from fig extract (1977), J. Biochem., 82, 611-614.
Organisms: Ficus carica
Substrates and products: (Man)5(GlcNAc)2-N-acetyl-Asn + H2O -> (Man)5GlcNAc + GlcNAc-N-acetyl-Asn; (Man)6(GlcNAc)2Asn + H2O -> (Man)6GlcNAc + GlcNAc-Asn
Purification: partial

Muramatsu, T.; Koide, N.; Maeyama, Ken-ichi Further studies on endo-beta-N-acetylglucosaminidase D (1978), J. Biochem., 83, 363-370.
Organisms: Streptococcus pneumoniae
Substrates and products: acetyl-Asn(GlcNAc)2(Man)6 + H2O -> acetyl-AsnGlcNAc; in the presence of exoglycosidases removing peripheral sugars, the enzyme acts on serum glycoproteins such as transferrin and fetuin
KM: 0.2 mM for (Man)5(GlcNAc)2Asn-acetyl
Specific activity: 13.4 µmol/min/mg
Molecular weight: 280000 Da (gel filtration)

Trimble, R.B.; Tarentino, A.L.; Evans, G.; Maley, F. Purification and properties of endo-beta-N-acetylglucosaminidase L from Streptomyces plicatus (1979), J. Biol. Chem., 254, 9708-9713.
Organisms: Streptomyces plicatus
Substrates and products: beta-D-Man-(1->4)-beta-D-GlcNAc-(1->4)-beta-D-GlcNAc-Asn -> beta-D-Man-(1->4)-beta-D-GlcNAc + beta-D-GlcNAc-Asn; Man(GlcNAc)2Asn-dansyl + H2O -> ?; N,N',N'',N'''-tetraacetylchitotetraose + H2O -> 2 N,N'-diacetylchitobiose; N,N',N''-triacetylchitotriose + H2O -> N-acetyl-D-glucosamine + N,N'-diacetylchiotobiose; N4-(beta-D-Man-(1->4)-beta-D-GlcNAc-(1->4)-beta-D-GlcNAc)-N2-dansyl-L-Asn + H2O -> beta-D-Man-(1->4)-beta-D-GlcNAc + N4-(beta-D-GlcNAc)-N2-dansyl-L-Asn
Inhibitors (-): SDS (0.2%, complete inactivation)
KM: 0.7 mM for Man(GlcNAc)2Asn-dansyl
Subunits: monomer (1 * 52000-54000, SDS-PAGE)
Molecular weight: 46000 Da (gel filtration); 49500 Da (equilibrium sedimentation)
pH optimum: 4-4.5 (hydrolysis of Man(GlcNAc)2Asn-dansyl)
Stability: 20-30% loss of initial activity is lost when the protein concentration is decreased to less than 0.02-0.03 mg/ml; stable to lyophilization; stable to repeated freezing and thawing
Storage: 4°C, stable for up to 6 months

Pierce, R.J.; Spik, G.; Montreuil, J. Cytosolic location of an endo-N-acetyl-beta-D-glucosaminidase activity in rat liver and kidney (1979), Biochem. J., 180, 673-676.
Organisms: Rattus norvegicus
Localisation: cytosol
Source tissue: kidney; liver

Delmotte, F.; Kieda, C.; Bouchard, M.; Monsigny, M. Preparation and properties of an endo-beta-N-acetylglucosaminidase from rabbit serum (1979), Glycoconjugate Res., 2, 881-884.
Organisms: Oryctolagus cuniculus
Substrates and products: 4-methylumbelliferyl di-N-acetyl-beta-chitobioside + H2O -> ?; fluoresceinyl 2-acetamido-2-deoxy-beta-D-glucopyranoside + H2O -> fluorescein + ?; fluoresceinyl di-N-acetyl-beta-chitobioside + H2O -> fluorescein + ?; peptidoglycan + H2O -> ? (no hydrolyis of Micrococcus lysodeikticus cell walls)
KM: 0.00625 mM for 4-methylumbelliferyl di-N-acetyl-beta-chitobioside
Source tissue: serum

Pierce, R.J.; Spik, G.; Montreuil, J. Demonstration and cytosolic location of an endo-N-acetyl-beta-D-glucosaminidase activity towards an asialo-N-acetyl-lactosaminic-type substrate in rat liver (1980), Biochem. J., 185, 261-264.
Organisms: Rattus norvegicus
Substrates and products: asialo-N-acetyl-lactosaminic-type glycoasparagine + H2O -> GlcNAc-Asn + ?
Localisation: cytosol
Source tissue: liver

Overdijk, B.; van der Kroef, W.M.J.; Lisman, J.J.W.; Pierce, R.J.; Montreuil, J.; Spik, G. Demonstration and partial characterization of endo-N-acetyl-beta-D-glucosaminidase in human tissues (1981), FEBS Lett., 128, 364-366.
Organisms: Homo sapiens
Substrates and products: glycopeptide + H2O -> ? (glycoasparagines derived from ovalbumin and asialoglycoasparagines derived from human serotransferrin)
Activators (+): dithiothreitol (optimal activation at 10 mM)
Source tissue: brain; kidney; liver; spleen
pH optimum: 6.5

Li, S.C.; Asakawa, M.; Hirabayashi, Y.; Li, Y.T. Isolation of two endo-beta-N-acetylglucosaminidases from fig latex (1981), Biochim. Biophys. Acta, 660, 278-283.
Organisms: Ficus carica
Substrates and products: (Man)3(GlcNAc)2Asn-Ac + H2O -> (Man)3GlcNAc + GlcNAc-Asn-Ac (di-N-acetylchitobiosyl linkage is hydrolyzed faster than the linkage in the glycopeptides (Man)5(GlcNAc)3Asn and (Man)6(GlcNAc)2Asn by enzyme form F-I. No activity with the enzyme form F-II); (Man)5(GlcNAc)2-N-acetyl-Asn + H2O -> (Man)5GlcNAc + GlcNAc-N-acetyl-Asn; (Man)5(GlcNAc)2Asn-Ac + H2O -> (Man)5GlcNAc + GlcNAc-Asn-Ac (di-N-acetylchitobiosyl linkage is hydrolyzed faster than the linkage in the glycopeptides (Man)5(GlcNAc)3Asn and (Man)6(GlcNAc)2Asn by enzyme form F-I); (Man)6(GlcNAc)2Asn-Ac + H2O -> (Man)6GlcNAc + GlcNAc-Asn-Ac (di-N-acetylchitobiosyl linkage is hydrolyzed faster than the linkage in the glycopeptides (Man)5(GlcNAc)3Asn and (Man)6(GlcNAc)2Asn by enzyme form F-I); enzyme type F-I hydrolyzes the tri-mannosyl derivatives di-N-acetylglycosaminylasparagine faster than the penta-mannosyl compounds and the hexamannosyl compounds. Enzyme type F-II hydrolyzes the penta-mannosyl derivatives and hexa-mannosyl derivatives, but not the tri-mannosyl compounds
Source tissue: latex
Molecular weight: 17500 Da (enzyme type F-II, gel filtration); 52000 Da (enzyme type F-I, gel filtration)
pH optimum: 5.4 (hydrolysis of (Man)5(GlcNAc)2Asn-acetyl, enzyme type F-II); 5.9 (hydrolysis of (Man)5(GlcNAc)2Asn-acetyl, enzyme type F-I)
pH stability: 3.2-8 (room temperature, 24 h, enzyme type F-II retains 80-100% of its activity); 5-8 (room temperature, 24 h, enzyme type F-I is stable, unstable below pH 5)
Purification: endo-beta-N-acetylglucosaminidase F-I and F-II

Tachibana, Y.; Yamashita, K.; Kobata, A. Substrate specificity of mammalian endo-beta-N-acetylglucosaminidase: study with the enzyme of rat liver (1982), Arch. Biochem. Biophys., 214, 199-210.
Organisms: Homo sapiens, Rattus norvegicus
Natural substrates and products: the enzyme is responsible for the formation of most oligosaccharides excreted in the urine of patients with congenital exoglycosidase deficiencies and also explains why large amounts of glycopeptides are excreted in the urine of fucosidosis patients [Homo sapiens]
Substrates and products: specificity [Rattus norvegicus]; cleaves the N,N'-diacetylchitobiose moiety of Manalpha1, 6(manalpha1, 3)Manbeta1, 4R in which R represents either GlcNAc to Asn or N-acetylglucosamine. The enzyme can hardly act on the sugar chains with Fucalpha1, 3 or 6GlcNAc, Asn or N-acetylglucosaminitol as their R residues. The sugar chains substituted at C-3 and C-6 positions of the Manalpha1, 6 residue and at C-2 position of the Manalpha1, 3 residue by other sugars are also cleaved [Rattus norvegicus]
Source tissue: liver [Homo sapiens, Rattus norvegicus]

Fujisaki, M.; Tsuchida, T.; Kadowaki, S.; Yamamoto, K.; Tochikura, T. Purification and properties of Acinetobacter sp. Endo-beta-N-acetylglucosaminidase acting on complex oligosaccharides of glycoproteins (1991), J. Ferment. Bioeng., 71, 242-247.
Organisms: Acinetobacter sp.
Substrates and products: dansyl asialotransferrin glycopeptide + H2O -> ?; glycopeptide + H2O -> ? (high activity on dansyl transferrin glycopeptide, can also hydrolyze dansyl asialotransferrin glycopeptide and dansyl transferrin glycopeptide containing complex type sugar chains)
Inhibitors (-): Hg2+ (1 mM HgCl2, about 50% inhibition)
KM: 0.68 mM for dansyl asialotransferrin glycopeptide
Subunits: monomer (1 * 35000, SDS-PAGE)
Molecular weight: 35000 Da (gel filtration)
pH optimum: 3-3.5
pH range: 2.5-5 (about 30% of maxiaml activity at pH 2.5 and at pH 5.0)
Temperature optimum: 50 °C
pH stability: 6-8 (4°C, 5 d, stable)
Thermal stability: 45 °C (10 min, 10 mM phosphate buffer, pH 7.0, stable below)

Kadowaki, S.; Yamamoto, K.; Fujisaki, M.; Izumi, K.; Tochikura, T.; Yokoyama, T. Purification and characterization of a novel fungal endo-beta-N-acetylglucosaminidase acting on complex oligosaccharides of glycoproteins (1990), Agric. Biol. Chem., 54, 97-106.
Organisms: Mucor hiemalis
Substrates and products: dansyl asialotransferrin glycopeptide + H2O -> ?; glycopeptide + H2O -> ? (high activity on dansyl ovalbumin glycopeptide, can also act on dansyl asialotransferrin glycopeptide containing biantennary type sugar chains)
Inhibitors (-): Ag2+ (1 mM, significant inactivation); Hg2+ (1 mM, significant inactivation); PCMB (strong)
KM: 2 mM for dansyl asialotransferrin glycopeptide
Source tissue: culture medium
Subunits: dimer (2 * 55000, SDS-PAGE)
Molecular weight: 55000 Da (2 * 55000, SDS-PAGE); 95000 Da (gel filtration)
pH optimum: 6-6.5
Temperature optimum: 45-50 °C
pH stability: 7-8 (4°C, 3 days, stable)
Thermal stability: 40 °C (10 min, 10 mM phosphate buffer, pH 7.0, stable up to); 55 °C (10 min, 10 mM phosphate buffer, pH 7.0, 70% loss of activity)
Stability: activity decreases on repeated freezing
Storage: -20°C, pH 7.0, 3 months, stable

Bourgerie, S.; Karamanos, Y.; Grard, T.; Julien, R. Purification and characterization of an endo-N-acetyl-beta-D-glucosaminidase from the cultured medium of Stigmatella aurantiaca DW4 (1994), J. Bacteriol., 176, 6170-6174.
Organisms: Stigmatella aurantiaca, Stigmatella aurantiaca DW4
Substrates and products: glycopeptide + H2O -> ? (high activity on oligomannoside-type glycoasparagines and glycoproteins, can also hydrolyze hybrid-type and complex-type glycoasparagines) [Stigmatella aurantiaca, Stigmatella aurantiaca DW4]
Inhibitors (-): Citric acid [Stigmatella aurantiaca]; Fe3+ (10 mM, about 50% inhibition) [Stigmatella aurantiaca]; Formamide [Stigmatella aurantiaca]; Urea (3 M) [Stigmatella aurantiaca]
Ki: 10 mM for Fe3+ [Stigmatella aurantiaca]
Source tissue: culture medium [Stigmatella aurantiaca]
Subunits: x * 27000, SDS-PAGE [Stigmatella aurantiaca]
Molecular weight: 27000 Da (x * 27000, SDS-PAGE) [Stigmatella aurantiaca]
pH optimum: 3-5 [Stigmatella aurantiaca]; 4 [Stigmatella aurantiaca]
pH range: 3-8 (pH 3.0-5.0: optimum, pH 8.0: 60% of maximal activity) [Stigmatella aurantiaca]
pH stability: 4-8 (4°C, 48 h, stable) [Stigmatella aurantiaca]

Takegawa, K.; Yamabe, K.; Fujita, K.; Tabuchi, M.; Mita, M.; Izu, H.; Watanabe, A.; Asada, Y.; Sano, M.; Kondo, A.; Kato, I.; Iwahara, S. Cloning, sequencing, and expression of Arthrobacter protophormiae endo-beta-N-acetylglucosaminidase in Escherichia coli (1997), Arch. Biochem. Biophys., 338, 22-28.
Organisms: Glutamicibacter protophormiae
Substrates and products: (Man)6(GlcNAc)2-Asn + D-glucose -> (Man)6GlcNAcGlc + ?
Inhibitors (-): Hg2+
Localisation: periplasm (recombinant enzyme)
Source tissue: culture medium (recombinant enzyme)
Subunits: x * 72000, SDS-PAGE
Molecular weight: 72000 Da (x * 72000, SDS-PAGE)
pH optimum: 5-9
Thermal stability: 60 °C (stable up to)
Cloning: expression in Escherichia coli

Kato, T.; Hatanaka, K.; Mega, T.; Hase, S. Purification and characterization of endo-beta-N-acetylglucosaminidase from hen oviduct (1997), J. Biochem., 122, 1167-1173.
Organisms: Gallus gallus
Natural substrates and products: in cytosol the enzyme contributes to the production of free oligosaccharides with one reducing end N-acetylglucosamine residue in cooperation with neutral alpha-mannosidase
Substrates and products: (Man)6(GlcNAc)2-pyridylamidated + H2O -> ?; specificity; the enzyme hydrolyzes oligomannose-type sugar chains faster than complex-type chains and hybrid-type chains. Sugar chains containing the manalpha1-2Manalpha1-3Manbeta1-4GlcNAcbeta1-GlcNAc structure are good substrates
Inhibitors (-): Hg2+
KM: 0.025 mM for (Man)6(GlcNAc)2-pyridylamidated
Specific activity: 0.24 µmol/min/mg
Localisation: cytosol
Source tissue: oviduct
Subunits: monomer (1 * 52000, SDS-PAGE in presence of 2-mercaptoethanol)
Molecular weight: 52000 Da (1 * 52000, SDS-PAGE in presence of 2-mercaptoethanol); 54000 Da (gel filtration)
pH optimum: 6.5
pH range: 4.5-8.5 (pH 4.5: about 25% of maximal activity, pH 8.5: about 30% of maximal activity)
Storage: 4°C, loss of activity within two to three days

Valisena, S.; Varaldo, P.E.; Satta, G. Staphylococcal endo-beta-N-acetylglucosaminidase inhibits response of human lymphocytes to mitogens and interfers with production of antibodies in mice (1991), J. Clin. Invest., 87, 1969-1976.
Organisms: Staphylococcus aureus
Natural substrates and products: inhibits response of human lymphocytes to mitogens and interferes with production of antibodies in mice
Localisation: extracellular

Rao, V.; Cui, T.; Guan, C.; van Roey, P. Mutations of endo-beta-N-acetylglucosaminidase H active site residues Asp130 and Glu132: activities and conformations (1999), Protein Sci., 8, 2338-2346.
Organisms: Streptomyces plicatus
Variants: D130 (1.25-3.14% of the activity of the wild-type enzyme, depending on assay method); D130A (0.04-0.1% of the activity of the wild-type enzyme); D130N (0.1-0.21% of the activity of the wild-type enzyme, depending on assay method); D130N/E132Q (no activity); E132A (no activity); E132D (0.03-0.05% of the activity of the wild-type enzyme); E132Q (less than 0.05% of the activity of the wild-type enzyme)
Crystal structure: wild-type enzyme and mutant enzymes D130N, D130E, D130A, E132Q, E132A, and D130N/E132Q

Oshida, T.; Sugai, M.; Komatsuzawa, H.; Hong, Y.M.; Suginaka, H.; Tomasz, A. A Staphylococcus aureus autolysin that has an N-acetylmuramoyl-L-alanine amidase domain and an endo-beta-N-acetylglucosaminidase domain: cloning, sequence analysis, and characterization (1995), Proc. Natl. Acad. Sci. USA, 92, 285-289.
Organisms: Staphylococcus aureus
Localisation: extracellular
Post-translational modification: proteolytic modification (autolysin atl gene product is a bifunctional protein that has an amidase domain and an endo-beta-N-acetylglucosaminidase domain which must undergo proteolytic processing to generate two extracellular lytic enzymes)
Cloning: expression in Escherichia coli

Ito, K.; Okada, Y.; Ishida, K.; Minamiura, N. Human salivary endo-beta-N-acetylglucosaminidase HS specific for complex type sugar chains of glycoproteins (1993), J. Biol. Chem., 268, 16074-16081.
Organisms: Homo sapiens
Substrates and products: Asn-Tyr-Asn(GlcNAc)2(Man)3(GlcNAc)2-(Gal)2-Lys + H2O -> Asn-Tyr-Asn(GlcNAc)Lys + (Gal)2(GlcNAc)2(Man)3(GlcNAc); glycopeptide + H2O -> ? (asparagine oligosaccharides of transferrin and fetuin); glycoprotein + H2O -> ? (cleaves the N,N'-diacetylchitobiose moiety of the sugar chain of human salivary alpha-amylase family, human transferrin and calf fetuin); specific for complex type sugar chains and can release the sugar chains from native glycoproteins and glycopeptides regardless of the existence of a Fuc residue on the proximal GlcNAc of the N,N'-diacetylchitobiose core of their sugar chains
Localisation: cell membrane
Source tissue: saliva (epithelial cells peeling from the oral cavity epithelium into saliva)

Karamanos, Y.; Bourgerie, S.; Barreaud, J.P.; Julien, R. Are there biological functions for bacterial endo-N-acetyl-beta-D-glucosaminidases? (1995), Res. Microbiol., 146, 437-443.
Organisms: Acinetobacter sp., Clostridium perfringens, Elizabethkingia meningoseptica, Flavobacterium sp., Glutamicibacter protophormiae, Myxococcus xanthus, Paenibacillus alvei, Pseudomonas sp., Stigmatella aurantiaca, Streptococcus pneumoniae, Streptomyces plicatus
Natural substrates and products: the enzyme is probably devoted to exogeneous functions, such as degrading macromolecules for feeding purposes [Pseudomonas sp., Streptococcus pneumoniae, Myxococcus xanthus, Acinetobacter sp., Clostridium perfringens, Flavobacterium sp., Elizabethkingia meningoseptica, Streptomyces plicatus, Paenibacillus alvei, Glutamicibacter protophormiae]
Subunits: x * 27000, SDS-PAGE [Streptomyces plicatus, Stigmatella aurantiaca]; x * 30000, SDS-PAGE [Flavobacterium sp.]; x * 32000, ENGase F1, SDS-PAGE [Elizabethkingia meningoseptica]; x * 39500, ENGase F2, SDS-PAGE [Elizabethkingia meningoseptica]; x * 33000, ENGase F3, SDS-PAGE [Elizabethkingia meningoseptica]
Molecular weight: 27000 Da (x * 27000, SDS-PAGE) [Streptomyces plicatus, Stigmatella aurantiaca]; 30000 Da (x * 30000, SDS-PAGE) [Flavobacterium sp.]; 32000 Da (x * 32000, ENGase F1, SDS-PAGE) [Elizabethkingia meningoseptica]; 33000 Da (x * 33000, ENGase F3, SDS-PAGE) [Elizabethkingia meningoseptica]; 39500 Da (x * 39500, ENGase F2, SDS-PAGE) [Elizabethkingia meningoseptica]
pH optimum: 3-3.5 [Acinetobacter sp.]; 4-5 [Myxococcus xanthus, Stigmatella aurantiaca]; 4-6 [Elizabethkingia meningoseptica]; 4-4.5 (ENGase L) [Streptomyces plicatus]; 5-11 [Glutamicibacter protophormiae]; 5-6 [Flavobacterium sp., Streptomyces plicatus]; 5-6 (ENGase PI) [Pseudomonas sp.]; 5.5 (ENGase H) [Streptomyces plicatus]; 6-6.5 (ENGase CI) [Clostridium perfringens]; 6-8 (ENGase PII) [Pseudomonas sp.]; 6.5 [Streptococcus pneumoniae, Clostridium perfringens]; 6.5-7 [Paenibacillus alvei]; 7 (ENGase CII) [Clostridium perfringens]
Application: analysis (essential reagent for the investigation of the structure and functions of glycoproteins) [Pseudomonas sp., Streptococcus pneumoniae, Myxococcus xanthus, Acinetobacter sp., Clostridium perfringens, Flavobacterium sp., Elizabethkingia meningoseptica, Streptomyces plicatus, Paenibacillus alvei, Glutamicibacter protophormiae]

Guardati, M.C.; Guzman, C.A.; LiPira, G.; Piatti, G.; Robbiati, F.; Pruzzo, C. The use of monoclonal antibodies of Staphylococcus aureus endo-beta-N-acetylglucosaminidase (1993), FEMS Microbiol. Lett., 112, 73-80.
Organisms: Staphylococcus aureus
Natural substrates and products: the enzyme functions as a virulence determinant which interferes with the host cellular immune response

Takegawa, K.; Naitoh, T.; Iwahara, S. Isolation of two endo-beta-N-acetylglucosaminidases with different specificities from Pseudomonas sp. (1991), Biochem. Int., 24, 793-799.
Organisms: Pseudomonas sp.
Substrates and products: (Man)3(GlcNAc)2-N-Asn-dansyl + H2O -> ? (endo-beta-N-acetylglucosaminidase PII, no activity with endo-beta-N-acetylglucosaminidase PII); endo-beta-N-acetylglucosaminidase PI hydrolyzes high-mannose type oligosaccharides GP-IV and GP-V faster than the hybrid type FP-I, GP-II, and GP-III. Endo-beta-N-acetylglucosaminidase PII hydrolyzes high mannose and hybrid type oligosaccharides
Inhibitors (-): PCMB (1 mM, 84% inhibition)
Source tissue: culture medium
Subunits: x * 106000, endo-beta-N-acetylglucosaminidase PI, SDS-PAGE; x * 94000, endo-beta-N-acetylglucosaminidase PI, SDS-PAGE
Molecular weight: 94000 Da (x * 94000, endo-beta-N-acetylglucosaminidase PI, SDS-PAGE); 106000 Da (x * 106000, endo-beta-N-acetylglucosaminidase PI, SDS-PAGE)
pH optimum: 5-6 (ENGase PI); 6-8 (ENGase PII)
Thermal stability: 45 °C (10 min, 5% loss of activity, endo-beta-N-acetylglucosaminidase PII); 50 °C (10 min, 60% loss of activity, endo-beta-N-acetylglucosaminidase PII); 55 °C (10 min, stable, endo-beta-N-acetylglucosaminidase I)
Purification: endo-beta-N-acetylglucosaminidase PI and PII
Application: analysis (the enzyme will be an excellent tool for clarification of the structures and functions of complex oligosaccharides in glycoproteins)

Yamamoto, K.; Tanaka, T.; Fujimori, K.; Kang, C.S.; Ebihara, H.; Kanamori, J.; Kadowaki, S.; Tochikura, T.; Kumagai, H. Characterization of Bacillus sp. endo-beta-N-acetylglucosaminidase and its application to deglycosylation of hen ovomucoid (1998), Biotechnol. Appl. Biochem., 28, 235-242.
Organisms: Bacillus sp. (in: Bacteria)
Natural substrates and products: N-acetyl-beta-D-hexosaminides + H2O -> N-acetyl-D-hexosamines
Substrates and products: dansyl-ovalbumin-glycoprotein + H2O -> ?; dansyl-ovomucoid + H2O -> ?; dansyl-ovomucoid-glycoprotein + H2O -> dansyl asparaginyl N-acetylglucosamine + ?; glycopeptide + H2O -> ? (enzyme endo-BI hydrolyzes the pyridylamino-trimannosyl core and pyridylamino-agalacto biantennary complex-type oligosaccharides, enzyme form endo-BII acts specifically on the high-mannose-type oligosaccharides (Man)5-9(GlcNAc)2 present in ovomucoid in small amounts); glycoprotein + H2O -> ? (endo-BI hydrolyzes oligosaccharides of both hen ovalbumin and ovomucoid. Endo-BII can act only on oligosaccharides of hen ovalbumin and shows almost no activity towards hen ovomucoid); p-nitrophenyl-beta-2-acetamido-2-deoxy-D-glucopyranoside + H2O -> 2-acetamido-2-deoxy-D-glucose + p-nitrophenol
Specific activity: 0.0012 µmol/min/mg (substrate: dansyl-ovomucoid, Endo-BI); 0.0216 µmol/min/mg (substrate: dansyl-ovomucoid, Endo-BI)
Source tissue: culture medium
Molecular weight: 150000 Da (enzyme form endo-BII, non-denaturing PAGE); 150000 Da (native PAGE, Endo-BII); 210000 Da (enzyme form endo-BI, non-denaturing PAGE); 210000 Da (native PAGE, Endo-BI)
pH optimum: 5.5-6 (enzyme form endo-BI and endo-BII); 5.5-6 (Endo-BI and -BII)
pH stability: 6-7 (4°C, 10 min, stable); 6-7 (stable overnight when maintained at 4°C)
Thermal stability: 40 °C (10 min, stable up to); 40 °C (for 10 min, stable)
Purification: enzyme form endo-BI and endo-BII; to homogeneity, Endo-BI: 18fold
Application: nutrition (deglycosylation of hen ovomucoid, enzyme may be useful for the preparation of allergen-free egg products)

Rao, V.; Guan, C.; van Roey, P. Crystal structure of endo-beta-N-acetylglucosaminidase H at 1.9 A resolution: active-site geometry and substrate recognition (1995), Structure, 3, 449-457.
Organisms: Streptomyces plicatus
Localisation: extracellular
Crystal structure: at 1.9 A resolution
Application: analysis (commonly used reagent in glycobiology research, including the characterization of oligosaccharides in glycoproteins)

Kimura, Y.; Iwata, K.; Sumi, Y.; Takagi, S. Purification and substrate specificity of an endo-beta-N-acetylglucosaminidase from pea (Pisum sativum) seeds (1996), Biosci. Biotechnol. Biochem., 60, 228-232.
Organisms: Pisum sativum
Substrates and products: (Man)5GlcNAc2-pyridylamino + H2O -> ?; (Man)6GlcNAc2-pyridylamino + H2O -> ?; (Man)9GlcNAc2-pyridylamino + H2O -> ?; glycoprotein + H2O -> ?
Inhibitors (-): Co2+ (10 mM, 75% inhibition); Cu2+ (10 mM, 75% inhibition); Fe3+ (10 mM, 75% inhibition); Urea (50% inhibition by 2 M, 65% inhibition at 4 M); Zn2+ (10 mM, 50% inhibition)
Ki: 10 mM for Zn2+; 2000 mM for Urea
KM: 0.25 mM for (Man)6(GlcNAc)2-pyridylamino; 0.32 mM for (Man)9(GlcNAc)2-pyridylamino; 0.4 mM for (Man)5(GlcNAc)2-pyridylamino
Specific activity: 400 µmol/min/mg
Source tissue: seed
Subunits: monomer (1 * 42000, SDS-PAGE)
Molecular weight: 41670 Da (MALDI-TOF mass spectrometry); 42000 Da (1 * 42000, SDS-PAGE)
pH optimum: 7 (hydrolysis of (Man)6(GlcNAc)2-pyridylamino)
pH range: 5-8.5 (about 55% of maximal activity at pH 5.0 and at pH 8.5); 6-7.5 (80% of maximal activity at pH 6.0 and at pH 7.5)
Temperature optimum: 40 °C
Temperature range: 25-60 °C (25°C: about 80% of maximal activity, 60°C: about 45% of maximal activity)
pH stability: 4-7 (stable)
Thermal stability: 25-50 °C (stable); 50 °C (unstable)

Waddling, C.A.; Plummer, T.H., Jr.; Tarentino, A.L.; Van Roey, P. Structural basis for the substrate specificity of endo-beta-N-acetylglucosaminidase F(3) (2000), Biochemistry, 39, 7878-7885.
Organisms: Elizabethkingia meningoseptica
Substrates and products: cleaves the beta(1-4) link between the core GlcNAc of asparagine-linked oligosaccharides, with specificity for biantennary and triantennary complex glycans
Crystal structure: hanging drop vapor diffusion method, complexed with Gal-beta(1-4)-GlcNAc-beta(1-2)-Man-alpha(1-3)[Gal-beta(1-4)-GlcNAc-beta(1-2)-Man-alpha(1-6)]Man-beta(1-4)-GlcNAc

Kimura, Y.; Matsuo, S.; Tsurusaki, S.; Kimura, M.; Hara-Nishimura, I.; Nishimura, M. Subcellular localization of endo-beta-N-acetylglucosaminidase and high-mannose type free N-glycans in plant cell (2002), Biochim. Biophys. Acta, 1570, 38-46.
Organisms: Cucurbita moschata
Substrates and products: Manalpha1-6(Manalpha1-3)Manalpha1-6(Manalpha1-2Manalpha1-3)Manbeta1-4GlcNAcbeta1-4GlcNAc-pyridylamino + H2O -> ?; enzyme is highly active towards the high-mannose-type glycans bearing the Manalpha1-2Manalpha1-3Manbeta1-structural unit
Localisation: cytosol
Source tissue: cotyledon
pH optimum: 6.5
Purification: partial

Fujita, K.; Nakatake, R.; Yamabe, K.; Watanabe, A.; Asada, Y.; Takegawa, K. Identification of amino acid residues essential for the substrate specificity of Flavobacterium sp. endo-beta-N-acetylglucosaminidase (2001), Biosci. Biotechnol. Biochem., 65, 1542-1548.
Organisms: Flavobacterium sp.
Substrates and products: dansyl-Asn-(GlcNAc)2(Man)6 + H2O -> dansyl-Asn-GlcNAc + (Man)6GlcNAc
Variants: D121N mutant has no enzymatic activity; D124N mutant has 35% of the wild-type activity; D126E mutant has 0.1% of the wild-type activity; D126N mutant has 2% of the wild-type activity; D127A mutant has 1.8% of the wild-type activity; D127E mutant has 7.2% of the wild-type activity; D127N mutant has 6% of the wild-type activity; E128A mutant has no enzymatic activity; F42G mutant has 30% of the wild-type activity; G122L mutant has 4.4% of the wild-type activity; N17A mutant has 80% of the wild-type activity; N45A mutant has 70% of the wild-type activity; N58A mutant has 100% of the wild-type activity; N60A mutant has 100% of the wild-type activity; N89S mutant has 100% of the wild-type activity; Q91A mutant has 100% of the wild-type activity; V16A mutant has 70% of the wild-type activity; Y129A mutant has 70% of the wild-type activity; Y13A mutant has 0.1% of the wild-type activity; Y164A mutant has 70% of the wild-type activity; Y191A mutant has 0.2% of the wild-type activity; Y241A mutant has 20% of the wild-type activity; Y56A mutant has 100% of the wild-type activity
Molecular weight: 30000 SDS-PAGE
Cloning: expressed in Escherichia coli
Renaturation: after denaturation with 8 M urea
pH Optimum: 5 9 enzyme is most active within this range

Fujita, K.; Takami, H.; Yamamoto, K.; Takegawa, K. Characterization of endo-beta-N-acetylglucosaminidase from alkaliphilic Bacillus halodurans C-125 (2004), Biosci. Biotechnol. Biochem., 68, 1059-1066.
Organisms: Halalkalibacterium halodurans, Halalkalibacterium halodurans C-125
Substrates and products: Asn-(GlcNAc)2(Man)6 + gentiobiose -> ? (enzyme shows transglycosylation activity in the presence of glucose and gentiobiose, but with galactose) [Halalkalibacterium halodurans, Halalkalibacterium halodurans C-125]; Asn-(GlcNAc)2(Man)6 + glucose -> ? (enzyme shows transglycosylation activity in the presence of glucose and gentiobiose, but with galactose) [Halalkalibacterium halodurans, Halalkalibacterium halodurans C-125]
Variants: E172Q (mutant has no enzymatic activity) [Halalkalibacterium halodurans]; deletion of 219 C-terminal amino acid residues, deletion mutant shows wild-type activity [Halalkalibacterium halodurans]; W215R (enzyme has lower transglycosylation activity) [Halalkalibacterium halodurans]
Molecular weight: 90000 Da (SDS-PAGE) [Halalkalibacterium halodurans]
pH optimum: 6-7 [Halalkalibacterium halodurans]
pH range: 9 (60% activity at pH 9) [Halalkalibacterium halodurans]; 10 (28% activity at pH 10) [Halalkalibacterium halodurans]
Cloning: expressed in Escherichia coli [Halalkalibacterium halodurans]
Purification: partial [Halalkalibacterium halodurans]

Yamanoi, T.; Tsutsumida, M.; Oda, Y.; Akaike, E.; Osumi, K.; Yamamoto, K.; Fujita, K. Transglycosylation reaction of Mucor hiemalis endo-beta-N-acetylglucosaminidase using sugar derivatives modified at C-1 or C-2 as oligosaccharide acceptors (2004), Carbohydr. Res., 339, 1403-1406.
Organisms: Mucor hiemalis
Substrates and products: 4-nitrophenyl-GlcNAc + Lys-Val-Ala-Asn[(NeuAc-Gal-GlcNAc-Man)2-ManGlcNAc2]-Lys-Thr -> ?; H-Lys-Val-Ala-Asn[(NeuAc-Gal-GlcNAc-Man)2-Man-GlcNAc2]-Lys-Thr-OH + (1S)-1,5-anhydro-1-(2,4,6-trimethoxyphenyl)-D-glucitol -> ?; H-Lys-Val-Ala-Asn[(NeuAc-Gal-GlcNAc-Man)2-Man-GlcNAc2]-Lys-Thr-OH + 1-deoxy-1-phenyl-alpha-D-gluco-2-heptulopyranose -> ?; H-Lys-Val-Ala-Asn[(NeuAc-Gal-GlcNAc-Man)2-Man-GlcNAc2]-Lys-Thr-OH + 2-benzamido-2-deoxy-D-glucopyranose -> ?; H-Lys-Val-Ala-Asn[(NeuAc-Gal-GlcNAc-Man)2-Man-GlcNAc2]-Lys-Thr-OH + 2-benzoylcarbonylamino-2-deoxy-D-glucopyranose -> ?; H-Lys-Val-Ala-Asn[(NeuAc-Gal-GlcNAc-Man)2-Man-GlcNAc2]-Lys-Thr-OH + 2-deoxy-2-naphthoamido-D-glucopyranose -> ?; H-Lys-Val-Ala-Asn[(NeuAc-Gal-GlcNAc-Man)2-Man-GlcNAc2]-Lys-Thr-OH + 2-deoxy-2-phenoxyacetamido-D-glucopyranose -> ?; H-Lys-Val-Ala-Asn[(NeuAc-Gal-GlcNAc-Man)2-Man-GlcNAc2]-Lys-Thr-OH + 2-deoxy-2-phthalimido-D-glucopyranose -> ?; H-Lys-Val-Ala-Asn[(NeuAc-Gal-GlcNAc-Man)2-Man-GlcNAc2]-Lys-Thr-OH + benzyl beta-D-glucopyranoside -> ?; enzyme hydrolyzes the glycosidic bond in the N,N'-diacetylchitobiose moiety of N-linked oligosaccharides in glycoproteins and glycopeptides. Enzyme also has transglycosylation activity, transferring both complex-type oligosaccharides and high mannose-type oligosaccharides of N-linked sugar chains from the glycopeptide to suitable acceptors having an N-acetylglucosamine residue
Cloning: expressed in Candida boidinii

Enzyme: EC 3.2.1.96: mannosyl-glycoprotein endo-beta-N-acetylglucosaminidase.
Tarentino 1976, Protein: hen
Muramatsu 1978b, Names used: endo-beta-N-acetylglucosaminidase D
Trimble 1979, Names used: endo-beta-N-acetylglucosaminidase L
Kadowaki 1990, Protein: f. hiemalis
Kadowaki 1990, Names used: endo-beta-N-acetylglucosaminidase M; endo-M
Bourgerie 1994, Names used: ENGase St [Stigmatella aurantiaca]
Kato 1997, Protein: hen
Kato 1997, Names used: Endo-HO
Rao 1999, Protein: mutant enzymes D130N, D130E, D130A, E132Q, E132A, and D130N/E132Q
Rao 1999, Names used: endo-beta-N-acetylglucosaminidase H
Oshida 1995, Protein: mutant RUSAL2
Ito 1993, Names used: endo-beta-N-acetylglucosaminidase HS
Karamanos 1995, Names used: ENGase A [Flavobacterium sp.]; ENGase CI [Clostridium perfringens]; ENGase CII [Clostridium perfringens]; ENGase D [Streptococcus pneumoniae]; ENGase F [Elizabethkingia meningoseptica]; ENGase F1 [Elizabethkingia meningoseptica]; ENGase F2 [Elizabethkingia meningoseptica]; ENGase F3 [Elizabethkingia meningoseptica]; ENGase Fsp [Flavobacterium sp.]; ENGase H [Streptomyces plicatus]; ENGase L [Streptomyces plicatus]; ENGase Mx [Myxococcus xanthus]; ENGase PI [Pseudomonas sp.]; ENGase PII [Pseudomonas sp.]; ENGase St [Stigmatella aurantiaca]
Yamamoto 1998, Names used: endo-beta-N-acetylglucosaminidase; endo-BII
Kimura 2002, Protein: pumpkin, cv. Kurokawa Amakuri
Fujita 2001, Names used: Endo-Fsp
Fujita 2004, Names used: Endo-BH [Halalkalibacterium halodurans]
Yamanoi 2004, Names used: Endo M